Zranb2: innate immunity interactions
Curated in InnateDB. Organism: Mus musculus.

Complex of 291 interactors (physical association; G3bp1 rna, Mug1 rna, Sepsecs rna, Kif24 rna, Rtn3 rna, Tmem210 rna, Bpifb5 rna, Bcas1 rna, Mamld1 rna, 4933411K16Rik rna, Mfge8 rna, Tead3 rna, Cope rna, P4htm rna, Dnttip1 rna, Rab11fip2 rna, Dnajc10 rna, Src rna, Fbxo28 rna, Fstl4 rna, Mrpl15 rna, Zc3h10 rna, Mob3b rna, Mt4 rna, Bdkrb1 rna, Hmox1 rna, 6030452D12Rik rna, Ubr3 rna, Ikbke rna, Ctnna1 rna, Dcaf7 rna, Kndc1 rna, Camk1g rna, Dcaf5 rna, Hira rna, Ranbp2 rna, Kpnb1 rna, Mink1 rna, BC025446 rna, 1700019G17Rik rna, Ddx17 rna, Taar9 rna, Pgf rna, Mapk8ip2 rna, Rps2 rna, Slc25a4 rna, Chid1 rna, Slc25a1 rna, Pycrl rna, Tmprss3 rna, Gm6460 rna, Draxin rna, Tnxb rna, Fus rna, Rangap1 rna, Stk17b rna, Gtpbp6 rna, Fgfr4 rna, Miox rna, 2310061C15Rik rna, Tnrc6c rna, Nlrc5 rna, Epn1 rna, Dlst rna, Neu1 rna, Asb13 rna, Rere rna, Luc7l2 rna, Srsf1 rna, Ccnc rna, Ebf4 rna, Chd4 rna, Mknk2 rna, Hadh rna, Scarf2 rna, 2310036O22Rik rna, Acsf2 rna, Cxcr4 rna, Ddi2 rna, Mtch2 rna, Zfp692 rna, Ifngr2 rna, March6 rna, Rundc3a rna, Snhg3 rna, Kpna2 rna, Sox15 rna, BC005537 rna, Hdac10 rna, Pcsk7 rna, Npm3 rna, Pfkl rna, Gabarap rna, Serpina10 rna, Ddx51 rna, Sdk2 rna, Csnk1g2 rna, Pi4ka rna, Rnf115 rna, Sumo3 rna, Gnpat rna, Masp2 rna, Tbrg4 rna, Vamp2 rna, Sdf2l1 rna, Alg9 rna, Cth rna, Parvg rna, Tssk5 rna, Sh3rf1 rna, Zranb2 rna, Sec24c rna, Recql5 rna, Psmd6 rna, Parl rna, Rsl24d1 rna, Rnf5 rna, Mdn1 rna, Rab4b rna, Rexo1 rna, Thumpd3 rna, Atp13a2 rna, Pou2af1 rna, Timm23 rna, Chd3 rna, Tmbim6 rna, Ifrd2 rna, Srsf5 rna, Gnas rna, Smg5 rna, Hnrnpab rna, Mal rna, Pex19 rna, Srpr rna, Rnf4 rna, Olfr1163 rna, Traf2 rna, Bap1 rna, Aspa rna, Shisa5 rna, Acaca rna, Ddx50 rna, Olfr684 rna, Rbx1 rna, Coq6 rna, Dtnb rna, Eif4g1 rna, Morc2a rna, Opn5 rna, Anapc2 rna, Lrrc33 rna, Rabggtb rna, Pdia6 rna, Tcf3 rna, Glt8d1 rna, Wdr61 rna, Inhbb rna, Adnp2 rna, Ilf3 rna, Ubp1 rna, Ranbp3 rna, R3hdm1 rna, Mcm7 rna, Xrn2 rna, Hiat1 rna, Mcm4 rna, Pa2g4 rna, P2rx4 rna, Dand5 rna, Slc29a1 rna, Elovl1 rna, Ccna2 rna, Rbm38 rna, Dtymk rna, Appbp2 rna, ORF61 rna, Mef2d rna, Mkrn1 rna, Tkt rna, Ddx49 rna, Dgkz rna, Amy1 rna, Nat10 rna, Ankzf1 rna, Cabin1 rna, Ptp4a2 rna, Lactb2 rna, Pml rna, Imp3 rna, Polr2d rna, Bst2 rna, Emd rna, 2010204K13Rik rna, D4Wsu53e rna, Lrrc71 rna, Rcl1 rna, Arhgap23 rna, Ahcy rna, Bhlhe40 rna, Cyb5r1 rna, Bag3 rna, Ivns1abp rna, Lphn1 rna, Ak2 rna, Spcs3 rna, Tug1 rna, Nedd8 rna, B4galt1 rna, Pitpnm2 rna, 2410001C21Rik rna, Actc1 rna, Rasal1 rna, Rnf123 rna, TDPOZ1 rna, 1300001I01Rik rna, Xrcc6bp1 rna, Rer1 rna, Cyb5b rna, Pcnp rna, Stmn1 rna, Nup62 rna, Gna11 rna, Ncapd2 rna, Dpp7 rna, Vipas39 rna, Arfgap1 rna, Cd72 rna, Mll2 rna, Klhdc2 rna, Mll3 rna, Rmnd1 rna, 2810008D09Rik rna, Wdr77 rna, Slc35c2 rna, Tlk2 rna, Pdcd6 rna, Irf3 rna, Rgl2 rna, Rrnad1 rna, Clk1 rna, BC005624 rna, Zcchc17 rna, Fermt3 rna, Dync1li1 rna, Ing4 rna, Ace rna, Mettl22 rna, Tef rna, Dnaja3 rna, Pafah1b3 rna, Pdcd11 rna, Atp2a1 rna, Sall1 rna, Ctsa rna, Atg4d rna, Rbm6 rna, Slc25a12 rna, Psmb7 rna, Dctn2 rna, Ino80 rna, Chtop rna, Fbxl3 rna, Bmi1 rna, Csnk1d rna, Arl1 rna, Clcn4-2 rna, Tuba3a rna, Oxct1 rna, Trim25 rna, Tbc1d23 rna, Pnp rna, Mbtd1 rna, Trim11 rna, Akt3 rna, Kif1c rna, Prpsap1 rna, Smap2 rna, Larp1 rna, Olfr456 rna, Supt4h1 rna, Spata2 rna, Uhrf1bp1l rna, Sae1 rna). rna immunoprecipitation, B cell, spleen, PMID 23553835